Pathway figure: Hypothetical common pathology of TAR DNA-binding protein (TDP-43) proteinopathy and fused in sarcoma (FUS) proteinopathyNuclear import of TDP-43 is mediated by importinA, importinB, and Ran-GTPase
Paper: Conjoint pathologic cascades mediated by ALS/FTLD-U linked RNA-binding proteins TDP-43 and FUS. Daisuke Ito, et al. Neurology. 2011 Oct 25;77(17):1636-1643. PMC3198978, Figure 1
Possible Homo sapiens genes, matched automatically to the figure's text: TARDBP, RAN, FUS, VCP

Caption: Hypothetical common pathology of TAR DNA-binding protein (TDP-43) proteinopathy and fused in sarcoma (FUS) proteinopathyNuclear import of TDP-43 is mediated by importin-α, importin-β, and Ran-GTPase. p35iso (which is derived from an alternate initiation codon) and p35f (proteolytically cleaved by caspase-3) do not have a nuclear localization signal (NLS) and are mislocalized to the cytoplasm. Wild-type FUS protein is transferred to the nucleus via transportin-1, transportin-2, and Ran-dependent transport machinery. Amyotrophic lateral sclerosis (ALS)-linked mutants of FUS interfere with the interaction with transportin and lead to localization in the cytoplasm. Under certain pathologic stresses or aging-related nuclear leakiness, cytoplasmic accumulation of TDP-43 and FUS lead to a common pathologic process, the formation of stress granules (SGs), or dysregulation of the RNA quality control system that may then be associated with motor neuron degeneration. Similar to inclusions in other neurodegenerative diseases, whether SGs are cytotoxic or cytoprotective remains unclear. An alternative pathway suggests that neuronal intranuclear inclusions (NIIs) may be associated with pathogenesis in some types of frontotemporal lobar degeneration (FTLD)-TDP and -FUS, especially Paget disease of bone and frontotemporal dementia (IBMPFD).
